# Lenvatinib (USAN/INN)
KEGG drug D09919

## Properties
  Formula: C21H19ClN4O4
  Exact mass: 426.1095
  Mol weight: 426.85

## Efficacy
  Antineoplastic, Receptor tyrosine kinase inhibitor

## Targets
  VEGFR1 (FLT1)
  VEGFR2 (KDR)
  VEGFR3 (FLT4)
  FGFR
  RET

## Pathways of the targets
  MAPK signaling pathway (hsa04010)
  VEGF signaling pathway (hsa04370)
  Pathways in cancer (hsa05200)
  Thyroid cancer (hsa05216)

## Metabolism
  Enzyme: CYP3A
  Transporter: ABCB1

## Class
  Antineoplastic
  DG01918  Tyrosine kinase inhibitor
  DG01917  Receptor tyrosine kinase inhibitor
  Metabolizing enzyme substrate
  DG01633  CYP3A/CYP3A4 substrate
  Transporter substrate
  DG01665  ABCB1 substrate

## Classification
  Anatomical Therapeutic Chemical (ATC) classification > L ANTINEOPLASTIC AND IMMUNOMODULATING AGENTS > L01 ANTINEOPLASTIC AGENTS > L01E PROTEIN KINASE INHIBITORS > L01EX Other protein kinase inhibitors > L01EX08 Lenvatinib
  Drug groups > Antineoplastic > DG01918  Tyrosine kinase inhibitor > DG01917  Receptor tyrosine kinase inhibitor > DG01362  Lenvatinib
  Drug groups > Metabolizing enzyme substrate > DG01633  CYP3A/CYP3A4 substrate > DG01362  Lenvatinib
  Drug groups > Transporter substrate > DG01665  ABCB1 substrate > DG01362  Lenvatinib
  Target-based classification of drugs > Protein kinases > Receptor tyrosine kinases (RTK) > FGFR family > FGFR
  Target-based classification of drugs > Protein kinases > Receptor tyrosine kinases (RTK) > VEGFR family > VEGFR1 (FLT1)
  Target-based classification of drugs > Protein kinases > Receptor tyrosine kinases (RTK) > VEGFR family > VEGFR2 (KDR)
  Target-based classification of drugs > Protein kinases > Receptor tyrosine kinases (RTK) > VEGFR family > VEGFR3 (FLT4)
  Target-based classification of drugs > Protein kinases > Receptor tyrosine kinases (RTK) > RET family > RET
  New drug approvals in Europe [br08329.html] > European public assessment reports (EPAR) authorised medicine
  Drug metabolizing enzymes and transporters [br08309.html] > Drug metabolizing enzymes
  Drug metabolizing enzymes and transporters [br08309.html] > Drug transporters

## Comment
  ATC code: L01EX08
  Chemical structure group: DG01362
  Product (DG01362): D09920<JP/US>

## Cross-references
  CAS: 417716-92-8
  PubChem: 135626656
  ChEBI: 85994
  PDB-CCD: LEV[PDBj]
  LigandBox: D09919
